Caption: 2′-FL promote cognition and behavior in growing mice by influencing gut microbiota and facilitating 5-HTP production through two potential mechanisms. 1 2′-FL could impact the 5-HT synthesis pathway within the intestinal flora: it appears to increase tryptophan hydroxylase (TPH) levels while possibly reducing 5-hydroxytryptophan decarboxylase (5-HTPDC) activity, thereby favoring the conversion of tryptophan (Trp) into 5-HTP and potentially limiting the conversion of 5-HTP into 5-HT. This might lead to an accumulation of 5-HTP within the microbiota. 2 2′-FL might indirectly influence 5-HT synthesis in enterocytes by promoting the production of short-chain fatty acids, which could increase TPH levels in enterochromaffin cells and subsequently enhance 5-HTP synthesis; the 5-HTP produced through these pathways may contribute to its accumulation in the bloodstream, potentially leading to increased 5-HT levels in the brain and supporting cognitive improvements
Paper: Cognitive and behavioral benefits of 2′-fucosyllactose in growing mice: the roles of 5-hydroxytryptophan and gut microbiota. Liuying Zhu, et al. Microbiome. 2025;13(NA). PMC11992797, F7
Pathway figure: 2′-FL promote cognition and behavior in growing mice by influencing gut microbiota and facilitating 5-HTP production through two potential mechanisms
